Organism: Homo sapiens
Type: enzyme
EC: 3.4.11.21
Location: Cytoplasm
General function: Involved in aminopeptidase activity
Specific function: Likely to play an important role in intracellular protein and peptide metabolism
Domains: Peptidase_M18 (PF02127)

## Associated metabolites
L-Glutamic acid (PMID 17139284, 17016423, 17928682)

## Gene Ontology
Component: vacuole; intracellular membrane-bounded organelle; membrane-bounded organelle; organelle
Function: cation binding; peptidase activity; peptidase activity, acting on l-amino acid peptides; exopeptidase activity; aminopeptidase activity; ion binding; metal ion binding; binding; catalytic activity; hydrolase activity; transition metal ion binding; zinc ion binding
Process: protein metabolic process; metabolic process; proteolysis; macromolecule metabolic process

## References
PMID 14702039, PMID 15815621, PMID 15489334, PMID 19608861, PMID 9632644

Protein: Aspartyl aminopeptidase (gene DNPEP, UniProt Q9ULA0, HMDBP10658, locus 2q35)